2 reactions in ModelSEED biochemistry, ordered through shared intermediates.

1. pregnenolone 3-dehydrogenase (rxn26982): NAD + Pregnenolone <=> NADH + H+ + pregn-5-ene-3,20-dione. EC 1.1.1.145; dG'0 2.2 +/- 0.4 kcal/mol (eQuilibrator)
2. progesterone isomerase (rxn26983): pregn-5-ene-3,20-dione <=> Progesterone. EC 5.3.3.1; dG'0 0.0 +/- 0.0 kcal/mol (eQuilibrator)

The MetaCyc pathway above is progesterone biosynthesis.
Classes: Hormone Biosynthesis
Contained in: superpathway of steroid hormone biosynthesis